Organism: Homo sapiens
Assembly: Heterodimer

Components:
- LPL (Lipoprotein lipase, UniProt P06858), 1 copy
- GPIHBP1 (Glycosylphosphatidylinositol-anchored high density lipoprotein-binding protein 1, UniProt Q8IV16), 1 copy

Disease: Familial chylomicronemia syndrome [MONDO:0018637]: a rare genetic hyperlipidemia characterized by excessive increase in plasma triglyceride levels due to the accumulation of chylomicrons. Clinical manifestations include recurrent episodes of severe acute pancreatitis, abdominal pain, nausea, fatigue, diarrhea, constipation, hepatosplenomegaly, eruptive xanthomas, and failure to thrive. Children may often be asymptomatic. The condition is not associated with severe atherosclerosis.
EC: 3.1.1.34, 3.1.1.32
Rhea reactions: RHEA:18689, RHEA:12044, RHEA:38575, RHEA:38699, RHEA:40475, RHEA:41384
PDB structures: 6OAU, 6E7K, 6ob0, 6oaz
Evidence: physical interaction evidence used in manual assertion (ECO:0000353); intact:EBI-25814551
References: PMID 31072929, PMID 30559189

Complex: LPL-GPIHBP1 triglyceride-rich lipoprotein processing complex
Complex Portal accession: CPX-6091
Also called: Lipoprotein lipase - GPIHBP1 triglyceride-rich lipoprotein processing complex

Lipoprotein processing complex required for the hydrolysis of triglycerides in the bloodstream and for the delivery of lipid nutrients to vital tissues. GPIHBP1 recruits LPL to the luminal surface of vascular endothelium, capturing it within the interstitial spaces and shuttling it across endothelial cells to the capillary lumen where it then catalyzes the hydrolysis of triglycerides from circulating chylomicrons and very low density lipoproteins.

Properties: GPIHBP1 stabilizes the structure of LPL, preventing spontaneous unfolding of the hydrolase domain, thus preserving its enzymatic activity.

Gene Ontology: catalytic complex (GO:1902494); lipoprotein lipase activity (GO:0004465); calcium ion binding (GO:0005509); triglyceride catabolic process (GO:0019433); triglyceride homeostasis (GO:0070328)